One subsystem of iND750, a genome-scale metabolic model of Saccharomyces cerevisiae S288C: 16 reactions and 17 genes.

- Allantoin + H2O ⇌ Allantoate + H+ in the cytosol. Allantoinase (EC 3.5.2.5), encoded by DAL1.
- Allantoate + H2O ⇌ (-)-Ureidoglycolate + Urea in the cytosol. Allantoate amidinohydrolase  reversible (EC 3.5.3.4), encoded by DAL2.
- H2O + 2 H+ + (-)-Ureidoglycolate ⇌ CO2 + Glyoxylate + 2 Ammonium in the cytosol. Ureidoglycolate hydrolase (EC 3.5.3.19, 3.5.1.116), encoded by DAL3.
- ATP + L-Histidine + TRNA(His) → AMP + L-Histidyl-tRNA(His) + Diphosphate in the mitochondria. Histidyl tRNA synthetase  mitochondrial (EC 6.1.1.21), encoded by HTS1.
- ATP + Alpha-D-Ribose 5-phosphate ⇌ AMP + H+ + 5-Phospho-alpha-D-ribose 1-diphosphate in the cytosol. Phosphoribosylpyrophosphate synthetase (EC 2.7.6.1), encoded by PRS1 or PRS2 or PRS3 or PRS4 or PRS5.
- ATP + 5-Phospho-alpha-D-ribose 1-diphosphate → Diphosphate + 1-(5-Phosphoribosyl)-ATP in the cytosol. ATP phosphoribosyltransferase (EC 2.4.2.17), encoded by HIS1.
- H2O + 1-(5-Phosphoribosyl)-ATP → H+ + Diphosphate + 1-(5-Phosphoribosyl)-AMP in the cytosol. Phosphoribosyl-ATP pyrophosphatase (EC 3.6.1.31), encoded by HIS4.
- H2O + 1-(5-Phosphoribosyl)-AMP → 1-(5-Phosphoribosyl)-5-[(5-phosphoribosylamino)methylideneamino]imidazole-4-carboxamide in the cytosol. Phosphoribosyl-AMP cyclohydrolase (EC 3.5.4.19), encoded by HIS4.
- 1-(5-Phosphoribosyl)-5-[(5-phosphoribosylamino)methylideneamino]imidazole-4-carboxamide → 5-[(5-phospho-1-deoxyribulos-1-ylamino)methylideneamino]-1-(5-phosphoribosyl)imidazole-4-carboxamide in the cytosol. 1-(5-phosphoribosyl)-5-[(5-phosphoribosylamino)methylideneamino)imidazole-4-carboxamide isomerase (EC 5.3.1.16), encoded by HIS6.
- L-Glutamine + 5-[(5-phospho-1-deoxyribulos-1-ylamino)methylideneamino]-1-(5-phosphoribosyl)imidazole-4-carboxamide → 5-Amino-1-(5-Phospho-D-ribosyl)imidazole-4-carboxamide + D-erythro-1-(Imidazol-4-yl)glycerol 3-phosphate + L-Glutamate + H+ in the cytosol. Imidazole-glycerol-3-phosphate synthase (EC 4.1.3.-, 2.4.2.-), encoded by HIS7.
- D-erythro-1-(Imidazol-4-yl)glycerol 3-phosphate → H2O + 3-(Imidazol-4-yl)-2-oxopropyl phosphate in the cytosol. Imidazoleglycerol-phosphate dehydratase (EC 4.2.1.19), encoded by HIS3.
- L-Glutamate + 3-(Imidazol-4-yl)-2-oxopropyl phosphate → 2-Oxoglutarate + L-Histidinol phosphate in the cytosol. Histidinol-phosphate transaminase (EC 2.6.1.9), encoded by HIS5.
- H2O + L-Histidinol phosphate → L-Histidinol + Phosphate in the cytosol. Histidinol-phosphatase (EC 3.1.3.15), encoded by HIS2.
- H2O + L-Histidinol + 2 NAD+ → 3 H+ + L-Histidine + 2 NADH in the cytosol. Histidinol dehydrogenase (EC 1.1.1.23), encoded by HIS4.
- S-Adenosyl-L-methionine + L-Histidine → N pai Methyl L histidine + S-Adenosyl-L-homocysteine + H+ in the cytosol. HnRNP arginine N methyltransferase (EC 2.1.1.-), encoded by HMT1.
- ATP + L-Histidine + TRNA(His) → AMP + L-Histidyl-tRNA(His) + Diphosphate in the cytosol. Histidyl-tRNA synthetase (EC 6.1.1.21), encoded by HTS1.

Subsystem: Histidine Metabolism